Reaction catalysed:
- a 3-(acyloxy)acyl derivative of bacterial toxin + H2O = a 3-hydroxyacyl derivative of bacterial toxin + a fatty acid + H(+)
Rhea reactions: a 3-(acyloxy)acyl derivative of bacterial toxin + H2O = a 3-hydroxyacyl derivative of bacterial toxin + a fatty acid + H(+) (RHEA:12032)
Cofactors recorded on its proteins: Ca(2+) (3)

Swiss-Prot proteins (5 in 5 organisms):
- Bordetella bronchiseptica (strain ATCC BAA-588 / NCTC 13252 / RB50) (Alcaligenes bronchisepticus): pagL (Q7WD07)
- Homo sapiens (Human): AOAH (P28039)
- Mus musculus (Mouse): Aoah (O35298)
- Oryctolagus cuniculus (Rabbit): AOAH (O18823)
- Pseudomonas aeruginosa (strain ATCC 15692 / DSM 22644 / CIP 104116 / JCM 14847 / LMG 12228 / 1C / PRS 101 / PAO1): pagL (Q9HVD1)

This is EC 3.1.1.77, acyloxyacyl hydrolase.
Class: Hydrolases (EC 3.-.-.-) > Acting on ester bonds (EC 3.1.-.-) > Carboxylic ester hydrolases (EC 3.1.1.-)
Comments:
- The substrate is lipid A on the reducing end of the toxic lipopolysaccharide (LPS) of Salmonella typhimurium and related organisms.
- It consists of diglucosamine, beta-D-GlcN-(1->6)-D-GlcN, attached by glycosylation on O-6 of its non-reducing residue, phosphorylated on O-4 of this residue and on O-1 of its potentially reducing residue.
- Both residues carry 3-(acyloxy)acyl groups on N-2 and O-3.
- The enzyme from human leukocytes detoxifies the lipid by hydrolyzing the secondary acyl groups from O-3 of the 3-hydroxyacyl groups on the disaccharide (LPS).
- It also possesses a wide range of phospholipase and acyltransferase activities (e.g. EC 3.1.1.4, EC 3.1.1.5, EC 3.1.1.32 and EC 3.1.1.52), hydrolyzing diacylglycerol and phosphatidyl compounds, but not triacylglycerols.
- It has a preference for saturated C12-C16 acyl groups.
